Synaptonemal complex
Organism: Saccharomyces cerevisiae S288C
Complex Portal accession: CPX-1387

Liquid crystalline structure that forms a large scaffold connecting homologous chromosomes from end to end during meiotic prophase I. . Required for stabilising chromosome pairing and alignment, and for crossover events and chiasmata formation between homologous chromosome pairs. Mediates the lengthwise alignment of homologous chromsomes within 100 nm of each other with thread-like axial or lateral elements are paired together by transverse filaments formed by oligomerized ZIP1 proteins.

Properties: Two ZIP1 coiled-coil units (either dimers or tetramers) span the width of the synaptonemal complex, with their N-termini interacting at the center of the structure and their C-termini oriented toward chromosome axes thus forming a 50-80 nm rod with globular ends. The axial element contains the axis proteins RED1 and HOP1 which appear to require the activity of the meiotic cohesin complex (CPX-1408) for correct assembly. ZIP1 dimers are organized near their N-termini by a complex of proteins including ECM11 and SUMOylated ECM11. ECM11 SUMOylation promotes ZIP1 assembly whilst ZIP1 promotes ECM11 SUMOylation in a positive feedback loop leading to further assembly of ZIP1, loading of ECM11/GMC2 and SUMOylation of ECM11 until the Synaptonemal complex is fully established.

Gene Ontology: homologous chromosome pairing at meiosis (GO:0007129); condensed nuclear chromosome (GO:0000794); synaptonemal complex (GO:0000795); homologous recombination (GO:0035825); reciprocal meiotic recombination (GO:0007131)

Components:
- RED1 (Protein RED1, UniProt P14291)
- HOP1 (Meiosis-specific protein HOP1, UniProt P20050)
- ZIP1 (Synaptonemal complex protein ZIP1, UniProt P31111)
- ECM11 (Protein ECM11, UniProt Q04110)
- GMC2 (Grand meiotic recombination cluster protein 2, UniProt Q06201)

Evidence: biological system reconstruction evidence based on inference from background scientific knowledge used in manual assertion (ECO:0005547)
References: PMID 28357343, PMID 28045371